1-ALKENYL-2-ACYLGLYCEROL (cpd21767) in ModelSEED biochemistry

formula C6H8O4R2, charge 0; SMILES */C=C/OC[C@H](CO)OC(*)=O

Synonyms: a (Z) 2-acyl1-alkenyl-sn-glycerol; a 2-acyl-1-Z-alk-1-enyl-sn-glycerol

MetaCyc 1-ALKENYL-2-ACYLGLYCEROL

Formed in:
- H2O + Alkyl-enyl-acyl-gly-P-EtOH-amines <=> H+ + Phosphoethanolamine + 1-ALKENYL-2-ACYLGLYCEROL (rxn45038)
- H2O + PLASMENYLCHOLINE <=> H+ + Phosphocholine + 1-ALKENYL-2-ACYLGLYCEROL (rxn48442)
Consumed in:
- CDPcholine + 1-ALKENYL-2-ACYLGLYCEROL <=> CMP + H+ + PLASMENYLCHOLINE (rxn17722, EC 2.7.8.22)